Ortholog: MFS transporter, OCT family, solute carrier family 22 (organic anion transporter), member 6
KEGG ortholog K08203
Symbol: SLC22A6, OAT1

[Pathways]
Folate transport and metabolism (map04981)

[Functional classification]
KEGG Orthology (KO) > Brite Hierarchies > Protein families: signaling and cellular processes > Transporters
Transporters > Solute carrier family (SLC) > SLC22: Organic cation/anion/zwitterion transporter
Transporters > Major facilitator superfamily (MFS) > Organic acid transporters > Organic cation transporter (OCT) family

[Genes in model organisms]
Homo sapiens (human): SLC22A6
Mus musculus (house mouse): Slc22a6
Rattus norvegicus (rat): Slc22a6
Danio rerio (zebrafish): slc22a6l

[Cross-references]
TC: 2.A.1.19.4 2.A.1.19.31

[References]
Reid G et al. Cloning of a human renal p-aminohippurate transporter, hROAT1. Kidney Blood Press Res 21:233-7 (1998) PMID:9762842
Klaassen CD and Aleksunes LM. Xenobiotic, bile acid, and cholesterol transporters: function and regulation. Pharmacol Rev 62:1-96 (2010) doi:10.1124/pr.109.002014
